Relations of Homo sapiens TENT5C in Comparative Toxicogenomics Database, through Pathway Commons
This database curates links between chemicals and genes. Its gene-to-gene pairs are inferred by rule, often only because both genes are linked to the same chemical, so the cited papers may not show a direct effect.

TENT5C has its expression controlled by NOG [PMID 27188386]; TGFB1 [PMID 30165855].
TENT5C has its state changed by ABCC1 [PMID 12018890, 23052202, 26598702]; AQP9 [PMID 15336539, 16968895, 19100828, 23563754, 25953102, 26598702]; CSF3 [PMID 22940758, 26598702]; SLC2A1 [PMID 17064664, 26598702].
TENT5C is affected by (-)-demecolcine [PMID 23649840]; 17beta-estradiol [PMID 21795739, 30165855]; 2,3,7,8-tetrachlorodibenzodioxine [PMID 20106945, 22298810, 26159488, 26377647, 33387578, 34747641]; Arsenic Trioxide [PMID 15725085, 26598702]; Copper [PMID 24690739]; Licochalcone B [PMID 33647349]; N(alpha)-methyl-L-tryptophan [PMID 31054353]; N-methyl-4-phenylpyridinium [PMID 24810058]; Resveratrol [PMID 19167446]; S-(1,2-dichlorovinyl)-L-cysteine [PMID 35811015]; Vincristine [PMID 23649840]; aflatoxin B1 [PMID 20106945, 22100608, 27153756, 33354967]; aldehyde [PMID 25014914]; all-trans-retinoic acid [PMID 33167477]; aristolochic acid A [PMID 33212167]; arsenite(3-) [PMID 22959463]; avobenzone [PMID 31016361]; benzo[a]pyrene [PMID 20106945, 20127859, 32234424]; benzo[a]pyrene diol epoxide I [PMID 20382639]; birabresib [PMID 35486664]; butanal [PMID 26079696]; carbamazepine [PMID 25979313]; cisplatin [PMID 27392435, 27594783]; copper(II) sulfate [PMID 19549813]; coumestrol [PMID 19167446].
TENT5C is affected by cyclosporin A [PMID 20106945]; cytarabine [PMID 21198554]; diazinon [PMID 22964155]; disulfiram [PMID 24690739]; diuron [PMID 35967413]; dorsomorphin [PMID 27188386]; doxorubicin [PMID 30031762]; endosulfan [PMID 26159488]; erlotinib hydrochloride [PMID 27720938]; folic acid [PMID 21867686]; formaldehyde [PMID 20655997, 23649840]; hydrogen peroxide [PMID 18951874, 20044591]; isotretinoin [PMID 20436886]; lipopolysaccharide [PMID 35811015]; mercury dibromide [PMID 26272509, 27188386]; methylisothiazolinone [PMID 31629900]; methylmercury chloride [PMID 28001369]; nickel atom [PMID 23195993]; paracetamol [PMID 21420995, 33387578]; pentanal [PMID 26079696]; phenylmercury acetate [PMID 26272509, 27188386]; propanal [PMID 26079696]; quercetin [PMID 21632981]; sodium arsenite [PMID 24516582]; sunitinib [PMID 31533062].
TENT5C is affected by trichostatin A [PMID 24935251, 26272509, 27188386, 28542535]; triclosan [PMID 30510588]; urethane [PMID 28818685]; valproic acid [PMID 23179753, 24383497, 26272509, 27188386, 28001369]; vorinostat [PMID 27188386].